Equation: dTDP-beta-L-rhodosamine + aklavinone = aclacinomycin T + dTDP + 2 H(+)
Left side:
- dTDP-beta-L-rhodosamine [dTDP-β-L-rhodosamine(1−)]: CHEBI:78301; formula C18H30N3O13P2, charge -1; SMILES Cc1cn([C@H]2C[C@H](O)[C@@H](COP(=O)([O-])OP(=O)([O-])O[C@@H]3C[C@H]([NH+](C)C)[C@H](O)[C@H](C)O3)O2)c(=O)[nH]c1=O
- aklavinone: CHEBI:31181; formula C22H20O8, charge 0; SMILES CC[C@@]1(O)C[C@H](O)c2c(cc3c(c2O)C(=O)c2c(O)cccc2C3=O)[C@H]1C(=O)OC
Right side:
- aclacinomycin T [aclacinomycin T zwitterion]: CHEBI:77979; formula C30H35NO10, charge 0; SMILES CC[C@@]1(O)C[C@H](O[C@H]2C[C@H]([NH+](C)C)[C@H](O)[C@H](C)O2)c2c(cc3c(c2[O-])C(=O)c2c(O)cccc2C3=O)[C@H]1C(=O)OC
- dTDP [dTDP(3−)]: CHEBI:58369; formula C10H13N2O11P2, charge -3; SMILES Cc1cn([C@H]2C[C@H](O)[C@@H](COP(=O)([O-])OP(=O)([O-])[O-])O2)c(=O)[nH]c1=O
- 2 x H(+) [hydron]: CHEBI:15378; formula H, charge 1; SMILES [H+]
Reaction SMILES (left to right): CC1=CN([C@H]2C[C@H](O)[C@@H](COP(=O)([O-])OP(=O)([O-])O[C@@H]3C[C@H]([NH+](C)C)[C@H](O)[C@H](C)O3)O2)C(=O)NC1=O.CC[C@@]1(O)C[C@H](O)C2=C(O)/C3=C(/C=C/2[C@H]1C(=O)OC)C(=O)C1=C(C3=O)C(O)=CC=C1>>CC[C@@]1(O)C[C@H](O[C@H]2C[C@H]([NH+](C)C)[C@H](O)[C@H](C)O2)C2=C(/C=C3/C(=O)C4=C(C(=O)/C3=C/2[O-])C(O)=CC=C4)[C@H]1C(=O)OC.CC1=CN([C@H]2C[C@H](O)[C@@H](COP(=O)([O-])OP(=O)([O-])[O-])O2)C(=O)NC1=O.[H+].[H+]
Status: approved, chemically balanced.

Enzymes curated in Swiss-Prot (1 proteins, 1 organisms):
- Streptomyces galilaeus: aknS (Q9L4U6; experimental; PMID:15911373, PMID:17685523)

Literature: PMID:15911373, PMID:17685523

Enzyme classification: EC 2.4.1.326, aklavinone 7-L-rhodosaminyltransferase
Cross-references: MetaCyc RXN-14853; KEGG R09331
Rhea entry RHEA:41564.
